MNXR100697: 3-(3-hydroxy-phenyl)propionate exchange

Reaction: 3-(3-hydroxyphenyl)propanoate [side 1] = 3-(3-hydroxyphenyl)propanoate [side 2]
Mass and charge balanced. Transport between compartments.
Compounds:
- 3-(3-hydroxyphenyl)propanoate (MNXM1634; chebi:57277), C9H9O3, charge -1, SMILES O=C([O-])CCC1=CC(O)=CC=C1

The same reaction in each source database:
- BiGG EX_3hpppn_e (3-(3-hydroxy-phenyl)propionate exchange): 3-(3-hydroxy-phenyl)propionate [model boundary] = 3-(3-hydroxy-phenyl)propionate [extracellular]
- BiGG HPPPNtex (3-(3-hydroxyphenyl)propionate transport via diffusion (extracellular to periplasm)): 3-(3-hydroxy-phenyl)propionate [periplasm] = 3-(3-hydroxy-phenyl)propionate [extracellular]
- ModelSEED rxn08726 (3-(3-hydroxyphenyl)propionate transport via diffusion (extracellular to periplasm); 3-(3-hydroxyphenyl)propionate transport via diffusion; HPPPNtex): Dihydro-3-coumaric acid [inside] = Dihydro-3-coumaric acid [outside]
- VMH 3HPPAsec: 3-hydroxyphenylpropionic acid (3-HPPA) [cytosol] => 3-hydroxyphenylpropionic acid (3-HPPA) [extracellular]
- VMH 3HPPAup: 3-hydroxyphenylpropionic acid (3-HPPA) [extracellular] => 3-hydroxyphenylpropionic acid (3-HPPA) [cytosol]
- VMH 3HPPPNtex: 3-(3-hydroxy-phenyl)propionate [extracellular] => 3-(3-hydroxy-phenyl)propionate [periplasm]
